Creatine (cpd00250) in ModelSEED biochemistry

formula C4H9N3O2, charge 0, mass 131.0; SMILES CN(CC(=O)[O-])C(N)=[NH2+]; InChIKey CVSVTCORWBXHQV-UHFFFAOYSA-N

Synonyms: N-amidinosarcosine; N-methyl-N-guanylglycine; Methylglycocyamine; alpha-Methylguanidino acetic acid; methylglycocyamine; methylguanidinoacetic acid; {[amino(iminio)methyl](methyl)amino}acetate

KEGG C00300; MetaCyc CREATINE; ChEBI 57947; BiGG creat

Formed in:
- H2O + Phosphocreatine => Phosphate + Creatine (rxn01372, EC 3.9.1.1)
- H2O + Creatinine <=> Creatine (rxn01374, EC 3.5.2.10)
Consumed in:
- H2O + Creatine => Urea + Sarcosine (rxn01142, EC 3.5.3.3)
- ATP + Creatine <=> ADP + H+ + Phosphocreatine (rxn01371, EC 2.7.3.2)
- S-Adenosyl-homocysteine + H+ + Creatine => S-Adenosyl-L-methionine + Glycocyamine (rxn01373, EC 2.1.1.2)